MNXR146762: Xylose reductase

Reaction: D-xylose + H(+) + NADPH = NADP(+) + xylitol
Mass and charge balanced.
Compounds:
- D-xylose (MNXM169454; chebi:53455), C5H10O5, charge 0, SMILES OC1OC[C@@H](O)[C@H](O)[C@H]1O
- H(+) (MNXM1; mnx:PROTON), H, charge 1, SMILES [H+]
- NADPH (MNXM738702; chebi:57783), C21H26N7O17P3, charge -4, SMILES NC(=O)C1=CN([C@@H]2O[C@H](COP(=O)([O-])OP(=O)([O-])OC[C@H]3O[C@@H](N4C=NC5=C4N=CN=C5N)[C@H](OP(=O)([O-])[O-])[C@@H]3O)[C@@H](O)[C@H]2O)C=CC1
- NADP(+) (MNXM5; chebi:58349), C21H25N7O17P3, charge -3, SMILES NC(=O)C1=CC=C[N+]([C@@H]2O[C@H](COP(=O)([O-])OP(=O)([O-])OC[C@H]3O[C@@H](N4C=NC5=C4N=CN=C5N)[C@H](OP(=O)([O-])[O-])[C@@H]3O)[C@@H](O)[C@H]2O)=C1
- xylitol (MNXM737068; chebi:17151), C5H12O5, charge 0, SMILES OC[C@@H](O)[C@H](O)[C@@H](O)CO
EC numbers: 1.1.1.21 (aldose reductase); 1.1.1.307 (D-xylose reductase [NAD(P)H]); 1.1.1.431 (D-xylose reductase (NADPH))

The same reaction in each source database:
- BiGG XYLR (Xylose reductase): Nicotinamide adenine dinucleotide phosphate + Xylitol C5H12O5 = H+ + Nicotinamide adenine dinucleotide phosphate - reduced + D-Xylose
- KEGG R01431 (xylitol:NADP+ oxidoreductase): Xylitol + NADP+ <=> D-Xylose + NADPH + H+
- Rhea 27445: xylitol + NADP(+) = D-xylose + NADPH + H(+)
- ModelSEED rxn01043 (xylitol:NADP+ oxidoreductase; R01431; Xylitol:NADP+ oxidoreductase; xylose reductase): NADP + Xylitol = NADPH + H+ + Xylose
